The Extracellular Vesicle Cargo Delivery (EVCD) Family (TC 1.F.4)

Transporter Classification Database family. Class 1: Channels/Pores; subclass 1.F: Vesicle Fusion Pores.

The Extracellular Vesicle Cargo Delivery (EVCD) Family Extracellular vesicle (EV) horizontal line (including exosomes and the microvesicles horizontal line) are involved in cell-cell communication. EVs encapsulate different types of molecules such as proteins or nucleotides and are long-lasting contenders for the establishment of personalized drug delivery systems. The intrinsic capacities for uptake and cargo delivery of basic EVs might be too limited to serve as a potent delivery system. Bui et al. 2023 developed two synergistic methods to, respectively, control EV cargo loading, and enhance EV cargo delivery through fusion without a requirement for a viral fusogenic protein. Briefly, cargo loading is enabled through a reversible drug-inducible system that triggers the interaction between a cargo of interest and CD63 (see 8.A.63.1.19), a well-established transmembrane EV marker. Enhanced cargo delivery is promoted by overexpressing Syncytin-1, an endogenous retrovirus envelop protein with fusogenic properties encoded within the human genome (see TC# 1.G.9.1.1). The authors utilize this method to develop highly potent killer EVs, which contain a lethal toxin responsible for protein translation arrest and acceptor cell death. These advanced methods and future downstream applications may open promising doors in the manufacture of virus-free EV-based delivery systems (Bui et al. 2023). For example, human blastocysts take up extracellular vesicles secreted by endometrial cells containing miRNAs related to implantation (Segura-Benítez et al. 2023). Extracellular vesicle formation provides a copper-secretion mechanism in Gram-negative bacteria (Lima et al. 2022). Extracellular vesicle formation provides an alternative copper-secretion mechanism in Gram-negative bacteria (Lima et al. 2022).